# WASF3
Type: protein
Organism: Homo sapiens
Identifier: Q9UPY6
Protein name: Actin-binding protein WASF3

Curated causal relations that act on it:
- ABL1 (Tyrosine-protein kinase ABL1) up-regulates the activity of WASF3 by phosphorylation at Tyr486 (SRRIAVEySDSDDDS), Tyr248 (HASDVTDySYPATPN), Tyr337 (LPAQIIEyYNPSGPP), Tyr151 (KKDGLKFyTDPSYFF).
  Evidence (PMID 17623672; Homo sapiens): WAVE3-Abl interaction promotes the tyrosine phosphorylation of WAVE3 by Abl, and STI-571, a specific inhibitor of Abl kinase activity, abrogates the Abl-mediated phosphorylation of WAVE3.